Integrated metabolic landscape governing Th17 and Treg cell fate decisions
Metabolic reprogramming of Th17/Treg imbalance in autoimmune thyroid diseases. Mengli Zhou, et al. Cell Commun Signal. 2026;24(NA). PMC13267657, F1

Integrated metabolic landscape governing Th17 and Treg cell fate decisions. Upon activation, naïve CD4⁺ T cells undergo lineage-specific polarization guided by distinct cytokine microenvironments. IL-6, IL-1β, and IL-23 drive differentiation toward the inflammatory Th17 lineage, whereas TGF-β and IL-2 orchestrate the induction of immunosuppressive Treg cells. Following these initial triggers, the two subsets engage divergent metabolic programs to sustain their functional identities. Treg cells maintain OXPHOS and FAO via CPT1A, supported by AMPK and PPAR signaling. Foxp3 restrains glycolysis by repressing c-Myc and GLUT1. TCA-derived α-KG and NAD⁺/Sirtuin coupling reinforce Foxp3-associated chromatin stability. GSH and transsulfuration-derived H₂S buffer oxidative stress. Restricted amino acid uptake via ASCT2/LAT1 activates the GCN2–eIF2α–ATF4 axis, preserving Treg potential while attenuating Th17 output.Th17 cells rely on mTORC1-driven aerobic glycolysis, with LDHA sustaining NAD⁺ regeneration and nuclear PKM2 amplifying STAT3/RORγt transcription. DRP1-dependent fission and mtDNA-cGAS-STING signaling facilitate inflammatory reprogramming. Succinate/fumarate-derived mROS stabilize HIF-1α and antagonize Foxp3. ACC1/FASN/SCD1-coordinated lipogenesis supports membrane expansion, while GLS1 and BCAT1 fuel biosynthesis. METTL3-mediated m6A methylation fine-tunes RORγt, and tryptophan-derived AhR ligands modulate lineage plasticity.The central interface depicts the mTOR–AMPK rheostat and AhR pathway as shared nodes governing the suppressive-to-inflammatory gradient (For visual clarity, the dashed nucleus represents a schematic projection of the functional nuclear compartment to avoid overlapping pathways)

Text mining of the figure suggests these Homo sapiens genes: IL2, CD4, HK2, FOXP3, AHR, OPA1, LDHA, MROS, STAT3, SCD, CGAS, GLS, FASN, IL10
